Gcnt3 (MGI:MGI:1919327)
GO-CAM causal activity model. Organism: Mus musculus.

Annotated activities:
- Gcnt3 has acetylgalactosaminyl-O-glycosyl-glycoprotein beta-1,6-N-acetylglucosaminyltransferase activity [mutant phenotype: PMID 19349303]
- Gcnt3 has acetylglucosaminyltransferase activity [sequence orthology: GO_REF:0000008]
- Gcnt3 acts causally upstream of or within protein O-linked glycosylation [sequence orthology: GO_REF:0000008]
- Gcnt3 acts causally upstream of or within tissue morphogenesis [genetic interaction: PMID 19349303]
- Gcnt3 acts causally upstream of or within intestinal absorption (occurs in intestine) [mutant phenotype: PMID 19349303]
- Gcnt3 acts causally upstream of or within kidney morphogenesis [genetic interaction: PMID 19349303]
- Gcnt3 acts causally upstream of or within immunoglobulin production in mucosal tissue (occurs in intestine mucosa) [mutant phenotype: PMID 19349303]